NR1D2 (nuclear receptor subfamily 1, group D, member 2)
Signalling relations curated in SPIKE. Organism: Homo sapiens.

Downstream: NR1D2 inhibits (-) BMAL1 by transcription regulation [Asher 2008, PMID 18662546]
Interacts with: NCOR1 (IP) [PMID 16713569]